Pathway figure: Diversity of
metabolic arrangements for Alpha-glucan and disaccharide
pathways in the context of prokaryotes
Paper: Architecture,
Function, Regulation, and Evolution
of α-Glucans Metabolic Enzymes in Prokaryotes. Javier O. Cifuente, et al. Chem Rev. 2024 Apr 24;124(8). PMC11046441, F3
Text mining of the figure suggests these Homo sapiens genes: MAL, GC, MAK, KIN

Caption: Diversity of metabolic arrangements for α-glucan and disaccharide pathways in the context of prokaryotes. (A) The classical glycogen metabolism (GlgC-GlgA-GlgB) and independent trehalose metabolism (OtsA-OtsB) pathways in E. coli. (B) The glycogen metabolism via maltose 1-phosphate (M1P; GlgM-GlgE) is connected with the production of extracellular capsular α-glucan in M. tuberculosis. Essential wiring of the trehalose metabolism (TreS-Pep2/Mak; TreZ-TreY) permits the redundancy for the production of trehalose or α-glucan. (C) The glycogen metabolism in P. aeruginosa highlights the use of an UGPase (lack of GlgC/AGPase) for the GlgA-dependent biosynthesis of α(1→4)-glucan. It is worth noting the presence of GlgE, concurrent in the synthesis of α(1→4)-glucan via maltose 1-phosphate and TreS-Pep2/Mak. P. aeruginosa lacks a direct/dedicated pathway for the biosynthesis of trehalose, relying on maltose interconversions via the MalQ and TreZ-TreY pathways. (D) The glycogen metabolism of S. venezuelae relies on the trehalose pathway via an OtsA GDP-glucose-dependent synthesis. (E) An overall view of the cyanobacteria classical glycogen metabolism (GlgC-GlgA-GlgB). The sucrose synthesis is via SPS/SPP or SuS, and the alternative production of α(1→4)-glucan via amylosucrase (AMS). (F) An overall view of the archaea classical glycogen metabolism (GlgC-GlgA-GlgB). Note the alternative production of trehalose via TreT. (G) Charts showing the different folds of enzymes geometric symbols used for NDP-sugar pyrophosphorylases (blue hexagons), GT-B GTs (yellow circles), TIM barrel folds (red boxes), HAD domain phosphorylases (green parallelograms), and the maltokinase (violet trapezium). Nucleotide sugars are indicated with small colored rhombuses according to the legend
